Effect of apigenin on the intrinsic pathway of apoptosis in cancer cells
Apigenin as Tumor Suppressor in Cancers: Biotherapeutic Activity, Nanodelivery, and Mechanisms With Emphasis on Pancreatic Cancer. Milad Ashrafizadeh, et al. Front Chem. 2020;8:829. PMC7593821, F3
